Organism: Thermotoga sp. (strain RQ2)

Sub-pathway: N-acetyl-alpha-D-glucosamine 1-phosphate from alpha-D-glucosamine 6-phosphate (route II)
Step 2 of 2: Bifunctional protein GlmU, gene glmU (TRQ2_1293), UniProt B1LBD9, EC 2.7.7.23, 2.3.1.157
  alpha-D-glucosamine 1-phosphate + acetyl-CoA = N-acetyl-alpha-D-glucosamine 1-phosphate + CoA + H(+) [RHEA:13725]
  N-acetyl-alpha-D-glucosamine 1-phosphate + UTP + H(+) = UDP-N-acetyl-alpha-D-glucosamine + diphosphate [RHEA:13509]
  Cofactors: Mg(2+)
  Location: Cytoplasm
  Function: Catalyzes the last two sequential reactions in the de novo biosynthetic pathway for UDP-N-acetylglucosamine (UDP-GlcNAc). The C-terminal domain catalyzes the transfer of acetyl group from acetyl coenzyme A to glucosamine-1-phosphate (GlcN-1-P) to produce N-acetylglucosamine-1-phosphate (GlcNAc-1-P), which is converted into UDP-GlcNAc by the transfer of uridine 5-monophosphate (from uridine 5-triphosphate), a reaction catalyzed by the N-terminal domain.
  Evidence for the pathway: by sequence model

Sub-pathway: UDP-N-acetyl-alpha-D-glucosamine from N-acetyl-alpha-D-glucosamine 1-phosphate
Step 1 of 1: Bifunctional protein GlmU, gene glmU (TRQ2_1293), UniProt B1LBD9, EC 2.7.7.23, 2.3.1.157
  alpha-D-glucosamine 1-phosphate + acetyl-CoA = N-acetyl-alpha-D-glucosamine 1-phosphate + CoA + H(+) [RHEA:13725]
  N-acetyl-alpha-D-glucosamine 1-phosphate + UTP + H(+) = UDP-N-acetyl-alpha-D-glucosamine + diphosphate [RHEA:13509]
  Cofactors: Mg(2+)
  Location: Cytoplasm
  Evidence for the pathway: by sequence model

Pathway: UDP-N-acetyl-alpha-D-glucosamine biosynthesis (nucleotide-sugar biosynthesis) in Thermotoga sp. (strain RQ2).
